1,2-didecanoylglycerol
Rattus norvegicus, Comparative Toxicogenomics Database, MeSH C044297

Interactions in context:
- PNLIPRP2 protein results in increased metabolism of 1,2-didecanoylglycerol (PMID 9822688)
